Organism: Homo sapiens
Source: CORUM
Cell line: HeLa cells
Purification: electrophoretic mobility supershift assay
Reference: PMID 15367672

Subunits (3):
- GATA4 (GATA binding protein 4): Transcription factor GATA-4
- MYOCD (myocardin): Myocardin
- SRF (serum response factor): Serum response factor

Complex: Ternary complex (GATA4, MYOCD, SRF)
Functions: regulation of DNA-templated transcription; transcription factor binding; regulation of RNA biosynthetic process
